S-Adenosyl-L-methionine (part 1 of 3)
KEGG compound C00019
Also called: S-Adenosylmethionine; AdoMet; SAM

## Properties
Formula: C15H22N6O5S
Exact mass: 398.1372
Mol weight: 398.44

## Reactions
3 S-Adenosyl-L-methionine <=> 3 5'-Methylthioadenosine + Nicotianamine (R00075, EC 2.5.1.43)
Orthophosphate + Diphosphate + S-Adenosyl-L-methionine <=> ATP + L-Methionine + H2O (R00177, EC 2.5.1.6)
S-Adenosyl-L-methionine + H+ <=> S-Adenosylmethioninamine + CO2 (R00178, EC 4.1.1.50)
S-Adenosyl-L-methionine <=> 1-Aminocyclopropane-1-carboxylate + 5'-Methylthioadenosine (R00179, EC 4.4.1.14)
S-Adenosyl-L-methionine + Glycine <=> S-Adenosyl-L-homocysteine + Sarcosine (R00367, EC 2.1.1.156, 2.1.1.162)
S-Adenosyl-L-methionine + DNA <=> S-Adenosyl-L-homocysteine + 5-Methylcytosine in DNA (R00380, EC 2.1.1.37)
S-Adenosyl-L-methionine + tRNA containing uridine at position 54 <=> S-Adenosyl-L-homocysteine + tRNA containing ribothymidine at position 54 (R00594, EC 2.1.1.35)
S-Adenosyl-L-methionine + tRNA cytosine <=> S-Adenosyl-L-homocysteine + tRNA containing 5-methylcytosine (R00595, EC 2.1.1.202, 2.1.1.203)
S-Adenosyl-L-methionine + tRNA adenine <=> S-Adenosyl-L-homocysteine + tRNA containing N1-methyladenine (R00596)
S-Adenosyl-L-methionine + tRNA guanine <=> S-Adenosyl-L-homocysteine + tRNA containing N1-methylguanine (R00597, EC 2.1.1.228)
S-Adenosyl-L-methionine + tRNA guanine <=> S-Adenosyl-L-homocysteine + tRNA containing N2-methylguanine (R00598)
S-Adenosyl-L-methionine + tRNA adenine <=> S-Adenosyl-L-homocysteine + tRNA containing N6-methyladenine (R00599, EC 2.1.1.55)
S-Adenosyl-L-methionine + tRNA guanine <=> S-Adenosyl-L-homocysteine + tRNA containing N7-methylguanine (R00600, EC 2.1.1.33)
S-Adenosyl-L-methionine + tRNA containing 5-(aminomethyl)-2-thiouridine <=> S-Adenosyl-L-homocysteine + tRNA containing 5-[(methylamino)methyl]-2-thiouridylate (R00601, EC 2.1.1.61)
S-Adenosyl-L-methionine + L-Methionine <=> S-Adenosyl-L-homocysteine + S-Methyl-L-methionine (R00649, EC 2.1.1.12)
S-Adenosyl-L-methionine + L-Homocysteine <=> S-Adenosyl-L-homocysteine + L-Methionine (R00650, EC 2.1.1.10)
S-Adenosyl-L-methionine + L-Tryptophan <=> S-Adenosyl-L-homocysteine + Abrine (R00683)
S-Adenosyl-L-methionine + Catechol <=> S-Adenosyl-L-homocysteine + o-Methoxyphenol (R00827, EC 2.1.1.6)
S-Adenosyl-L-methionine + Anthranilate <=> S-Adenosyl-L-homocysteine + N-Methylanthranilate (R00984, EC 2.1.1.111)
Dethiobiotin + Sulfur donor + 2 S-Adenosyl-L-methionine + 2 e- + 2 H+ <=> Biotin + 2 L-Methionine + 2 5'-Deoxyadenosine (R01078, EC 2.8.1.6)
S-Adenosyl-L-methionine + Putrescine <=> S-Adenosyl-L-homocysteine + N-Methylputrescine (R01153, EC 2.1.1.53)
L-Histidine + S-Adenosyl-L-methionine <=> N(pi)-Methyl-L-histidine + S-Adenosyl-L-homocysteine (R01159, EC 2.1.1.-)
L-Histidine + 3 S-Adenosyl-L-methionine + H+ <=> Hercynine + 3 S-Adenosyl-L-homocysteine (R01169, EC 2.1.1.44)
S-Adenosyl-L-methionine + myo-Inositol <=> S-Adenosyl-L-homocysteine + D-Bornesitol (R01188, EC 2.1.1.40)
S-Adenosyl-L-methionine + myo-Inositol <=> S-Adenosyl-L-homocysteine + L-Bornesitol (R01189, EC 2.1.1.39)
S-Adenosyl-L-methionine + myo-Inositol <=> S-Adenosyl-L-homocysteine + 4-O-Methyl-myo-inositol (R01190, EC 2.1.1.129)
Thiol + S-Adenosyl-L-methionine <=> Methyl thioether + S-Adenosyl-L-homocysteine (R01235, EC 2.1.1.9)
S-Adenosyl-L-methionine + Phenol <=> S-Adenosyl-L-homocysteine + Anisole (R01239, EC 2.1.1.25)
S-Adenosyl-L-methionine + Nicotinamide + H+ <=> S-Adenosyl-L-homocysteine + 1-Methylnicotinamide (R01269, EC 2.1.1.1)
S-Adenosyl-L-methionine + Phosphatidyl-N-dimethylethanolamine <=> S-Adenosyl-L-homocysteine + Phosphatidylcholine (R01320, EC 2.1.1.16, 2.1.1.71)
S-Adenosyl-L-methionine + Fatty acid <=> S-Adenosyl-L-homocysteine + Fatty acid methyl ester (R01349, EC 2.1.1.15)
S-Adenosyl-L-methionine + Nicotinate <=> S-Adenosyl-L-homocysteine + N-Methylnicotinate (R01721, EC 2.1.1.7)
S-Adenosyl-L-methionine + Guanidinoacetate <=> S-Adenosyl-L-homocysteine + Creatine (R01883, EC 2.1.1.2)
S-Adenosyl-L-methionine + Caffeoyl-CoA <=> S-Adenosyl-L-homocysteine + Feruloyl-CoA (R01942, EC 2.1.1.104)
S-Adenosyl-L-methionine + Indolepyruvate <=> S-Adenosyl-L-homocysteine + (R)-3-(Indol-3-yl)-2-oxobutyrate (R01972, EC 2.1.1.47)
S-Adenosyl-L-methionine + Indolepyruvate <=> S-Adenosyl-L-homocysteine + 3-Methylindolepyruvate (R01973, EC 2.1.1.47)
S-Adenosyl-L-methionine + Ethanolamine phosphate <=> S-Adenosyl-L-homocysteine + N-Methylethanolamine phosphate (R02037, EC 2.1.1.103)
S-Adenosyl-L-methionine + Phosphatidylethanolamine <=> S-Adenosyl-L-homocysteine + Phosphatidyl-N-methylethanolamine (R02056, EC 2.1.1.17)
S-Adenosyl-L-methionine + Carnosine <=> S-Adenosyl-L-homocysteine + beta-Alanyl-N(pi)-methyl-L-histidine (R02144, EC 2.1.1.22)
S-Adenosyl-L-methionine + Histamine <=> S-Adenosyl-L-homocysteine + N-Methylhistamine (R02155, EC 2.1.1.8)
S-Adenosyl-L-methionine + Quercetin <=> S-Adenosyl-L-homocysteine + 3-O-Methylquercetin (R02157, EC 2.1.1.76)
S-Adenosyl-L-methionine + Tryptamine <=> S-Adenosyl-L-homocysteine + N-Methyltryptamine (R02174, EC 2.1.1.49)
S-Adenosyl-L-methionine + 5-Hydroxyferulic acid <=> S-Adenosyl-L-homocysteine + Sinapate (R02379, EC 2.1.1.68)
S-Adenosyl-L-methionine + Tyramine <=> S-Adenosyl-L-homocysteine + N-Methyltyramine (R02384, EC 2.1.1.27)
S-Adenosyl-L-methionine + L-Noradrenaline <=> S-Adenosyl-L-homocysteine + L-Adrenaline (R02533, EC 2.1.1.28)
S-Adenosyl-L-methionine + L-Noradrenaline <=> S-Adenosyl-L-homocysteine + L-Normetanephrine (R02534, EC 2.1.1.6)
S-Adenosyl-L-methionine + Dimethyl sulfide <=> S-Adenosyl-L-homocysteine + Trimethylsulfonium (R02572, EC 2.1.1.96)
S-Adenosyl-L-methionine + Protein glutamate <=> S-Adenosyl-L-homocysteine + Protein glutamate methyl ester (R02623, EC 2.1.1.80)
S-Adenosyl-L-methionine + Protein histidine <=> S-Adenosyl-L-homocysteine + Protein N(tau)-methyl-L-histidine (R02627, EC 2.1.1.85)
S-Adenosyl-L-methionine + 3-Hydroxyanthranilate <=> S-Adenosyl-L-homocysteine + 3-Hydroxy-4-methylanthranilate (R02667, EC 2.1.1.97)
3-Hydroxyanthranilate + S-Adenosyl-L-methionine <=> 3-Methoxyanthranilate + S-Adenosyl-L-homocysteine (R02671, EC 2.1.1.-)
S-Adenosyl-L-methionine + Amine <=> S-Adenosyl-L-homocysteine + Methylated amine (R02808, EC 2.1.1.49)
S-Adenosyl-L-methionine + Macrocin <=> S-Adenosyl-L-homocysteine + Tylosin (R02858, EC 2.1.1.101)
S-Adenosyl-L-methionine + Demethylmacrocin <=> S-Adenosyl-L-homocysteine + Macrocin (R02859, EC 2.1.1.102)
S-Adenosyl-L-methionine + Pyridine <=> S-Adenosyl-L-homocysteine + N-Methylpyridinium (R02862, EC 2.1.1.87)
S-Adenosyl-L-methionine + Bergaptol <=> S-Adenosyl-L-homocysteine + Bergapten (R02882, EC 2.1.1.69)
S-Adenosyl-L-methionine + Serotonin <=> S-Adenosyl-L-homocysteine + N-Methylserotonin (R02910, EC 2.1.1.49)
S-Adenosyl-L-methionine + tRNA guanine <=> S-Adenosyl-L-homocysteine + tRNA containing 2'-O-methylguanosine (R02917, EC 2.1.1.34)
S-Adenosyl-L-methionine + L-Adrenaline <=> S-Adenosyl-L-homocysteine + L-Metanephrine (R02920, EC 2.1.1.6)
S-Adenosyl-L-methionine + Genistein <=> S-Adenosyl-L-homocysteine + Biochanin A (R02931, EC 2.1.1.46, 2.1.1.212)
S-Adenosyl-L-methionine + DNA adenine <=> S-Adenosyl-L-homocysteine + DNA 6-methylaminopurine (R02961, EC 2.1.1.72)
S-Adenosyl-L-methionine + Xanthotoxol <=> S-Adenosyl-L-homocysteine + Xanthotoxin (R02982, EC 2.1.1.70)
S-Adenosyl-L-methionine + DNA cytosine <=> S-Adenosyl-L-homocysteine + DNA N4-methylcytosine (R03003, EC 2.1.1.113)
S-Adenosyl-L-methionine + tRNA uridine <=> 5'-Methylthioadenosine + 3-[(3S)-3-Amino-3-carboxypropyl]-uridine in tRNA (R03019, EC 2.5.1.25)
S-Adenosyl-L-methionine + Nocardicin E <=> 5'-Methylthioadenosine + Isonocardicin A (R03072, EC 2.5.1.38)
S-Adenosyl-L-methionine + Sterigmatocystin <=> S-Adenosyl-L-homocysteine + O-Methylsterigmatocystin (R03111, EC 2.1.1.110)
S-Adenosyl-L-methionine + 6-Demethylsterigmatocystin <=> S-Adenosyl-L-homocysteine + Sterigmatocystin (R03112, EC 2.1.1.109)
S-Adenosyl-L-methionine + N-Acetylserotonin <=> S-Adenosyl-L-homocysteine + Melatonin (R03130, EC 2.1.1.4)
2 S-Adenosyl-L-methionine + Uroporphyrinogen III <=> 2 S-Adenosyl-L-homocysteine + Precorrin 2 (R03194, EC 2.1.1.107)
S-Adenosyl-L-methionine + 11-O-Demethyl-17-O-deacetylvindoline <=> S-Adenosyl-L-homocysteine + Deacetylvindoline (R03229, EC 2.1.1.94)
S-Adenosyl-L-methionine + 8-Amino-7-oxononanoate <=> S-Adenosyl-4-methylthio-2-oxobutanoate + 7,8-Diaminononanoate (R03231, EC 2.6.1.62)
S-Adenosyl-L-methionine + 3,4-Dihydroxyphenylacetate <=> S-Adenosyl-L-homocysteine + Homovanillate (R03304, EC 2.1.1.6)
S-Adenosyl-L-methionine + Caffeate <=> S-Adenosyl-L-homocysteine + Ferulate (R03366, EC 2.1.1.68)
S-Adenosyl-L-methionine + Phospholipid olefinic fatty acid <=> S-Adenosyl-L-homocysteine + Phospholipid methylene fatty acid (R03410, EC 2.1.1.16)
S-Adenosyl-L-methionine + Phospholipid olefinic fatty acid <=> S-Adenosyl-L-homocysteine + Phospholipid cyclopropane fatty acid (R03411, EC 2.1.1.79)
S-Adenosyl-L-methionine + Phosphatidyl-N-methylethanolamine <=> S-Adenosyl-L-homocysteine + Phosphatidyl-N-dimethylethanolamine (R03424, EC 2.1.1.16, 2.1.1.71)
S-Adenosyl-L-methionine + 3,7-Di-O-methylquercetin <=> S-Adenosyl-L-homocysteine + 3,7,4'-Tri-O-methylquercetin (R03456, EC 2.1.1.83)
Aminoimidazole ribotide + S-Adenosyl-L-methionine <=> 4-Amino-2-methyl-5-(phosphooxymethyl)pyrimidine + 5'-Deoxyadenosine + L-Methionine + Formate + CO (R03472, EC 4.1.99.17)
S-Adenosyl-L-methionine + Loganate <=> S-Adenosyl-L-homocysteine + Loganin (R03554, EC 2.1.1.50)
S-Adenosyl-L-methionine + Apigenin <=> S-Adenosyl-L-homocysteine + Acacetin (R03571, EC 2.1.1.75)
S-Adenosyl-L-methionine + Luteolin <=> S-Adenosyl-L-homocysteine + Chrysoeriol (R03587, EC 2.1.1.42)
S-Adenosyl-L-methionine + Licodione <=> S-Adenosyl-L-homocysteine + 2'-O-Methyllicodione (R03623, EC 2.1.1.65)
S-Adenosyl-L-methionine + O-Demethylpuromycin <=> S-Adenosyl-L-homocysteine + Puromycin (R03633, EC 2.1.1.38)
S-Adenosyl-L-methionine + Thiopurine <=> S-Adenosyl-L-homocysteine + 6-Methylmercaptopurine (R03701, EC 2.1.1.67)
S-Adenosyl-L-methionine + Columbamine <=> S-Adenosyl-L-homocysteine + Palmatine (R03721, EC 2.1.1.118)
Desmosterol + S-Adenosyl-L-methionine <=> 24-Methylenecholesterol + S-Adenosyl-L-homocysteine (R03725)
S-Adenosyl-L-methionine + N6-(Delta2-Isopentenyl)-adenine <=> 5'-Methylthioadenosine + Discadenine (R03726, EC 2.5.1.24)
S-Adenosyl-L-methionine + Isoorientin <=> S-Adenosyl-L-homocysteine + Isoscoparine (R03731, EC 2.1.1.78)
S-Adenosyl-L-methionine + 2-Iodophenol <=> S-Adenosyl-L-homocysteine + 2-Iodophenol methyl ether (R03746, EC 2.1.1.26)
S-Adenosyl-L-methionine + m7G(5')pppAm-mRNA <=> S-Adenosyl-L-homocysteine + m7G(5')pppm6Am-mRNA (R03788, EC 2.1.1.62)
S-Adenosyl-L-methionine + G(5')pppPur-mRNA + H+ <=> S-Adenosyl-L-homocysteine + m7G(5')pppR-mRNA (R03805, EC 2.1.1.56)
S-Adenosyl-L-methionine + 3'-Hydroxy-N-methyl-(S)-coclaurine <=> S-Adenosyl-L-homocysteine + (S)-Reticuline + H+ (R03832, EC 2.1.1.116)
S-Adenosyl-L-methionine + (S)-Scoulerine <=> S-Adenosyl-L-homocysteine + Isocorypalmine (R03835, EC 2.1.1.117)
Protein lysine + S-Adenosyl-L-methionine <=> Protein N6-methyl-L-lysine + S-Adenosyl-L-homocysteine (R03875, EC 2.1.1.354, 2.1.1.355)
S-Adenosyl-L-methionine + m7G(5')pppR-mRNA <=> S-Adenosyl-L-homocysteine + m7G(5')pppRm-mRNA (R03922, EC 2.1.1.57)
S-Adenosyl-L-methionine + 6-Hydroxymellein <=> S-Adenosyl-L-homocysteine + 6-Methoxymellein (R03934, EC 2.1.1.108)
S-Adenosyl-L-methionine + Histone-L-lysine <=> S-Adenosyl-L-homocysteine + Histone N6-methyl-L-lysine (R03938)
N-Methyltyramine + S-Adenosyl-L-methionine <=> Hordenine + S-Adenosyl-L-homocysteine (R03943, EC 2.1.1.-)
S-Adenosyl-L-methionine + Precorrin 2 <=> S-Adenosyl-L-homocysteine + Precorrin 3A + H+ (R03948, EC 2.1.1.130)
2 S-Adenosyl-L-methionine + Uroporphyrin III <=> 2 S-Adenosyl-L-homocysteine + Sirohydrochlorin (R03950, EC 2.1.1.107)
Xanthurenic acid + S-Adenosyl-L-methionine <=> 8-Methoxykynurenate + S-Adenosyl-L-homocysteine (R03955, EC 2.1.1.-)
S-Adenosyl-L-methionine + 16-Methoxy-2,3-dihydro-3-hydroxytabersonine <=> S-Adenosyl-L-homocysteine + Desacetoxyvindoline (R04013, EC 2.1.1.99)
S-Adenosyl-L-methionine + Phenylethanolamine <=> S-Adenosyl-L-homocysteine + N-Methylphenylethanolamine (R04033, EC 2.1.1.28)
S-Adenosyl-L-methionine + Calmodulin L-lysine <=> S-Adenosyl-L-homocysteine + Calmodulin N6-methyl-L-lysine (R04062, EC 2.1.1.60)
S-Adenosyl-L-methionine + Isocorypalmine <=> S-Adenosyl-L-homocysteine + Tetrahydropalmatine (R04077, EC 2.1.1.89)
S-Adenosyl-L-methionine + Cytochrome c L-lysine <=> S-Adenosyl-L-homocysteine + Cytochrome c N6-methyl-L-lysine (R04145, EC 2.1.1.59)
S-Adenosyl-L-methionine + (E)-2-Methylpropanal oxime <=> S-Adenosyl-L-homocysteine + 2-Methylpropanal O-methyloxime (R04169, EC 2.1.1.91)
S-Adenosyl-L-methionine + Protein L-isoaspartate <=> S-Adenosyl-L-homocysteine + Protein L-isoaspartate methyl ester (R04190, EC 2.1.1.77)
S-Adenosyl-L-methionine + Magnesium protoporphyrin <=> S-Adenosyl-L-homocysteine + Magnesium protoporphyrin monomethyl ester (R04237, EC 2.1.1.11)
S-Adenosyl-L-methionine + Dopamine <=> S-Adenosyl-L-homocysteine + 3-Methoxytyramine (R04301, EC 2.1.1.6)
S-Adenosyl-L-methionine + Glucuronoxylan D-glucuronate <=> S-Adenosyl-L-homocysteine + Glucuronoxylan 4-O-methyl-D-glucuronate (R04332, EC 2.1.1.112)
S-Adenosyl-L-methionine + 1,4-alpha-D-Glucooligosaccharide <=> S-Adenosyl-L-homocysteine + Oligosaccharide containing 6-methyl-D-glucose units (R04396, EC 2.1.1.18)
S-Adenosyl-L-methionine + Gossypetin <=> S-Adenosyl-L-homocysteine + Corniculatusin (R04398, EC 2.1.1.88)
S-Adenosyl-L-methionine + N-Benzoyl-4-hydroxyanthranilate <=> S-Adenosyl-L-homocysteine + N-Benzoyl-4-methoxyanthranilate (R04421, EC 2.1.1.105)
S-Adenosyl-L-methionine + Zymosterol <=> S-Adenosyl-L-homocysteine + Fecosterol (R04427, EC 2.1.1.41)
S-Adenosyl-L-methionine + N,N-Dimethylhistidine <=> S-Adenosyl-L-homocysteine + Hercynine (R04436, EC 2.1.1.44)
S-Adenosyl-L-methionine + Peptide 2-(3-carboxy-3-aminopropyl)-L-histidine <=> S-Adenosyl-L-homocysteine + Peptide 2-[3-carboxy-3-(methylammonio)propyl]-L-histidine (R04481, EC 2.1.1.98)
S-Adenosyl-L-methionine + Protein C-terminal S-farnesyl-L-cysteine <=> S-Adenosyl-L-homocysteine + Protein C-terminal S-farnesyl-L-cysteine methyl ester (R04496, EC 2.1.1.100)
S-Adenosyl-L-methionine + Tomentin <=> S-Adenosyl-L-homocysteine + Chrysosplenol D + H+ (R04505, EC 2.1.1.84)
Stylopine + S-Adenosyl-L-methionine <=> (S)-cis-N-Methylstylopine + S-Adenosyl-L-homocysteine (R04691, EC 2.1.1.122)
S-Adenosyl-L-methionine + (S)-Coclaurine <=> S-Adenosyl-L-homocysteine + (S)-N-Methylcoclaurine + H+ (R04692, EC 2.1.1.115, 2.1.1.140)
S-Adenosyl-L-methionine + 12-Hydroxydihydrochelirubine <=> S-Adenosyl-L-homocysteine + Dihydromacarpine + H+ (R04705, EC 2.1.1.120)
S-Adenosyl-L-methionine + 10-Hydroxydihydrosanguinarine <=> S-Adenosyl-L-homocysteine + Dihydrochelirubine + H+ (R04707, EC 2.1.1.119)
S-Adenosyl-L-methionine + Dihydroflavodoxin + Protein glycine <=> 5'-Deoxyadenosine + L-Methionine + Flavodoxin semiquinone + Protein glycin-2-yl radical (R04710, EC 1.97.1.4)
S-Adenosyl-L-methionine + 3-Hexaprenyl-4,5-dihydroxybenzoate <=> S-Adenosyl-L-homocysteine + 3-Hexaprenyl-4-hydroxy-5-methoxybenzoate + H+ (R04711, EC 2.1.1.114)
S-Adenosyl-L-methionine + (R,S)-Tetrahydrobenzylisoquinoline <=> S-Adenosyl-L-homocysteine + N-Methyl-(R,S)-tetrahydrobenzylisoquinoline + H+ (R04713, EC 2.1.1.115)
S-Adenosyl-L-methionine + 6-O-Methylnorlaudanosoline <=> S-Adenosyl-L-homocysteine + Nororientaline + H+ (R04714, EC 2.1.1.121)
S-Adenosyl-L-methionine + Tetrahydropapaveroline <=> S-Adenosyl-L-homocysteine + 6-O-Methylnorlaudanosoline + H+ (R04715, EC 2.1.1.128)
S-Adenosyl-L-methionine + (S)-Tetrahydroprotoberberine <=> S-Adenosyl-L-homocysteine + (S)-cis-N-Methyl-7,8,13,14-tetrahydroprotoberberine (R04716, EC 2.1.1.122)
S-Adenosyl-L-methionine + [Cytochrome c] methionine <=> S-Adenosyl-L-homocysteine + [Cytochrome c] S-methylmethionine (R04717, EC 2.1.1.123)
S-Adenosyl-L-methionine + Histone L-arginine <=> S-Adenosyl-L-homocysteine + Histone N(omega)-methyl-L-arginine (R04718)
S-Adenosyl-L-methionine + [Myeline basic protein] L-arginine <=> S-Adenosyl-L-homocysteine + [Myeline basic protein] N(omega)-methyl-L-arginine (R04719)
2-Hydroxyestrone + S-Adenosyl-L-methionine <=> 2-Methoxyestrone + S-Adenosyl-L-homocysteine (R04762, EC 2.1.1.6)
Desmosterol + S-Adenosyl-L-methionine <=> Ergosta-5,7,22,24(28)-tetraen-3beta-ol + S-Adenosyl-L-homocysteine (R04763)
2-Hydroxyestradiol + S-Adenosyl-L-methionine <=> 2-Methoxy-17beta-estradiol + S-Adenosyl-L-homocysteine (R04764, EC 2.1.1.6)
S-Adenosyl-L-methionine + L-Selenomethionine <=> S-Adenosyl-L-homocysteine + Se-Methylselenomethionine (R04772, EC 2.1.1.12)
S-Adenosyl-L-methionine + DNA cytosine <=> S-Adenosyl-L-homocysteine + 5-Methylcytosine in DNA (R04858, EC 2.1.1.37)
S-Adenosyl-L-methionine + Protein N6-methyl-L-lysine <=> S-Adenosyl-L-homocysteine + Protein N6,N6-dimethyl-L-lysine (R04866, EC 2.1.1.354, 2.1.1.355)
S-Adenosyl-L-methionine + Protein N6,N6-dimethyl-L-lysine <=> S-Adenosyl-L-homocysteine + Protein N6,N6,N6-trimethyl-L-lysine (R04867, EC 2.1.1.354, 2.1.1.355)
S-Adenosyl-L-methionine + 3,4-Dihydroxyphenylethyleneglycol <=> S-Adenosyl-L-homocysteine + 3-Methoxy-4-hydroxyphenylethyleneglycol (R04881, EC 2.1.1.6)
S-Adenosyl-L-methionine + 3,4-Dihydroxymandelate <=> S-Adenosyl-L-homocysteine + 3-Methoxy-4-hydroxymandelate (R04887, EC 2.1.1.6)
S-Adenosyl-L-methionine + 5-Hydroxyindoleacetate <=> S-Adenosyl-L-homocysteine + 5-Methoxyindoleacetate (R04905, EC 2.1.1.4)
L-Selenocysteine + S-Adenosyl-L-methionine <=> Se-Methyl-L-selenocysteine + S-Adenosyl-L-homocysteine (R04931, EC 2.1.1.9)
2-Hexaprenyl-6-hydroxyphenol + S-Adenosyl-L-methionine <=> 2-Hexaprenyl-6-methoxyphenol + S-Adenosyl-L-homocysteine (R04981, EC 2.1.1.-)
2-Octaprenyl-6-hydroxyphenol + S-Adenosyl-L-methionine <=> 2-Octaprenyl-6-methoxyphenol + S-Adenosyl-L-homocysteine (R04988, EC 2.1.1.222)
Demethylphylloquinol + S-Adenosyl-L-methionine <=> Phylloquinol + S-Adenosyl-L-homocysteine (R04994, EC 2.1.1.329)
S-Adenosyl-L-methionine + Kaempferol <=> S-Adenosyl-L-homocysteine + 3-Methoxyapigenin (R05035, EC 2.1.1.76)
2,5-Diamino-6-(5'-triphosphoryl-3',4'-trihydroxy-2'-oxopentyl)-amino-4-oxopyrimidine + 2 S-Adenosyl-L-methionine <=> 6-(3'-Triphosphoryl-1'-methylglyceryl)-7-methyl-7,8-dihydrobiopterin + 2 S-Adenosyl-L-homocysteine + H2O (R05122)
S-Adenosyl-L-methionine + (S)-Norcoclaurine <=> S-Adenosyl-L-homocysteine + (S)-Coclaurine (R05123, EC 2.1.1.128)
2 S-Adenosyl-L-methionine + Precorrin 6Y <=> 2 S-Adenosyl-L-homocysteine + Precorrin 8X + CO2 (R05149, EC 2.1.1.132)
S-Adenosyl-L-methionine + (R,S)-Norcoclaurine <=> S-Adenosyl-L-homocysteine + (R,S)-Coclaurine (R05162, EC 2.1.1.128)
3 S-Adenosyl-L-methionine + [Ribulose-1,5-bisphosphate carboxylase]-L-lysine + H+ <=> 3 S-Adenosyl-L-homocysteine + [Ribulose-1,5-bisphosphate carboxylase]-N6,N6,N6-trimethyl-L-lysine (R05179, EC 2.1.1.127)
S-Adenosyl-L-methionine + Precorrin 3B <=> S-Adenosyl-L-homocysteine + Precorrin 4 (R05180, EC 2.1.1.131)
S-Adenosyl-L-methionine + Precorrin 4 <=> S-Adenosyl-L-homocysteine + Precorrin 5 (R05181, EC 2.1.1.133)
2 S-Adenosyl-L-methionine + 2 [Methionine synthase]-cob(II)alamin + NADPH + H+ <=> 2 [Methionine synthase]-methylcob(III)alamin + 2 S-Adenosyl-L-homocysteine + NADP+ (R05182, EC 1.16.1.8)
S-Adenosyl-L-methionine + (S)-Norreticuline <=> S-Adenosyl-L-homocysteine + (S)-Reticuline (R05211, EC 2.1.1.115)
S-Adenosyl-L-methionine + (S)-6-O-Methylnorlaudanosoline <=> S-Adenosyl-L-homocysteine + (S)-Norreticuline (R05212, EC 2.1.1.116)
S-Adenosyl-L-methionine + (S)-6-O-Methylnorlaudanosoline <=> S-Adenosyl-L-homocysteine + (S)-Nororientaline (R05213, EC 2.1.1.121)
S-Adenosyl-L-methionine + (S)-Norlaudanosoline <=> S-Adenosyl-L-homocysteine + (S)-6-O-Methylnorlaudanosoline (R05214, EC 2.1.1.128)
S-Adenosyl-L-methionine + (R)-Norreticuline <=> S-Adenosyl-L-homocysteine + (R)-Reticuline (R05216, EC 2.1.1.115)
Precorrin 6X + Acetate + S-Adenosyl-L-homocysteine <=> Precorrin 5 + S-Adenosyl-L-methionine + H2O (R05219, EC 2.1.1.152)
Cephamycin C + S-Adenosyl-L-homocysteine <=> 7a-Hydroxy-O-carbamoyl-deacetylcephalosporin C + S-Adenosyl-L-methionine (R05303)
S-Adenosyl-L-methionine + 3-O-Methylquercetin <=> S-Adenosyl-L-homocysteine + 3,7-Di-O-methylquercetin (R05323, EC 2.1.1.82)
S-Adenosyl-L-methionine + Erythromycin C <=> S-Adenosyl-L-homocysteine + Erythromycin (R05520, EC 2.1.1.254)
S-Adenosyl-L-methionine + Erythromycin D <=> S-Adenosyl-L-homocysteine + Erythromycin B (R05532, EC 2.1.1.254)
N-Acetyl-N6,N6,O-tridemethylpuromycin-5'-phosphate + S-Adenosyl-L-methionine <=> N-Acetyl-N6,O-didemethylpuromycin-5'-phosphate + S-Adenosyl-L-homocysteine (R05673, EC 2.-.-.-)
N-Acetyl-N6,O-didemethylpuromycin-5'-phosphate + S-Adenosyl-L-methionine <=> N-Acetyl-O-demethylpuromycin-5'-phosphate + S-Adenosyl-L-homocysteine (R05674, EC 2.-.-.-)
N-Acetyl-O-demethylpuromycin + S-Adenosyl-L-methionine <=> N-Acetylpuromycin + S-Adenosyl-L-homocysteine (R05676, EC 2.1.1.38)
S-Adenosyl-L-methionine + 2,4,6-Trichlorophenol <=> S-Adenosyl-L-homocysteine + 2,4.6-Trichloroanisole (R05754, EC 2.1.1.136)
S-Adenosyl-L-methionine + 3'-Demethylstaurosporine <=> S-Adenosyl-L-homocysteine + Staurosporine (R05757, EC 2.1.1.139)
S-Adenosyl-L-methionine + (-)-Jasmonic acid <=> S-Adenosyl-L-homocysteine + Methyl jasmonate (R05759, EC 2.1.1.141)
S-Adenosyl-L-methionine + Cycloartenol <=> S-Adenosyl-L-homocysteine + (24R)-24-Methylcycloart-25-en-3-beta-ol (R05760)
S-Adenosyl-L-methionine + trans-Aconitate <=> S-Adenosyl-L-homocysteine + (E)-3-(Methoxycarbonyl)pent-2-enedioate (R05763, EC 2.1.1.144)
S-Adenosyl-L-methionine + trans-Aconitate <=> S-Adenosyl-L-homocysteine + (E)-2-(Methoxycarbonylmethyl)butenedioate (R05764, EC 2.1.1.145)
S-Adenosyl-L-methionine + 24-Methylenelophenol <=> S-Adenosyl-L-homocysteine + 24-Ethylidenelophenol (R05776, EC 2.1.1.143)
Cobalt-sirohydrochlorin + S-Adenosyl-L-methionine <=> Cobalt-factor III + S-Adenosyl-L-homocysteine (R05808, EC 2.1.1.151)
Cobalt-precorrin 3 + S-Adenosyl-L-methionine <=> Cobalt-precorrin 4 + S-Adenosyl-L-homocysteine (R05809, EC 2.1.1.131)
Cobalt-precorrin 4 + S-Adenosyl-L-methionine <=> Cobalt-precorrin 5A + S-Adenosyl-L-homocysteine (R05810, EC 2.1.1.271)
Cobalt-precorrin 5 + S-Adenosyl-L-methionine + H2O <=> Cobalt-precorrin 6 + S-Adenosyl-L-homocysteine + Acetaldehyde (R05811, EC 2.1.1.-)
Cobalt-dihydro-precorrin 6 + 2 S-Adenosyl-L-methionine <=> Cobalt-precorrin 8 + 2 S-Adenosyl-L-homocysteine + CO2 (R05813)
S-Adenosyl-L-methionine + Secologanate <=> S-Adenosyl-L-homocysteine + Secologanin (R05834, EC 2.1.1.50)
Norajmaline + S-Adenosyl-L-methionine <=> Ajmaline + S-Adenosyl-L-homocysteine (R05881, EC 2.1.1.392, 2.1.1.-)
16-Hydroxytabersonine + S-Adenosyl-L-methionine <=> 16-Methoxytabersonine + S-Adenosyl-L-homocysteine + H+ (R05885, EC 2.1.1.94)
Magnesium protoporphyrin monomethyl ester + S-Adenosyl-L-methionine + H2O <=> 13(1)-Hydroxy-magnesium-protoporphyrin IX 13-monomethyl ester + 5'-Deoxyadenosine + L-Methionine (R06268, EC 1.21.98.3)
13(1)-Hydroxy-magnesium-protoporphyrin IX 13-monomethyl ester + S-Adenosyl-L-methionine <=> 13(1)-Oxo-magnesium-protoporphyrin IX 13-monomethyl ester + 5'-Deoxyadenosine + L-Methionine (R06269, EC 1.21.98.3)
13(1)-Oxo-magnesium-protoporphyrin IX 13-monomethyl ester + S-Adenosyl-L-methionine <=> Divinylprotochlorophyllide + 5'-Deoxyadenosine + L-Methionine (R06270, EC 1.21.98.3)
dTDP-3-amino-3,4,6-trideoxy-D-glucose + 2 S-Adenosyl-L-methionine <=> dTDP-D-desosamine + 2 S-Adenosyl-L-homocysteine (R06427, EC 2.1.1.234)
dTDP-3-amino-3,6-dideoxy-D-glucose + 2 S-Adenosyl-L-methionine <=> dTDP-D-mycaminose + 2 S-Adenosyl-L-homocysteine + 2 H+ (R06439, EC 2.1.1.235)
L-Olivosyl-oleandolide + S-Adenosyl-L-methionine <=> L-Oleandrosyl-oleandolide + S-Adenosyl-L-homocysteine (R06456, EC 2.1.1.239)
Avermectin B2a aglycone + S-Adenosyl-L-methionine <=> Avermectin A2a aglycone + S-Adenosyl-L-homocysteine (R06476, EC 2.1.1.-)
Avermectin B1a aglycone + S-Adenosyl-L-methionine <=> Avermectin A1a aglycone + S-Adenosyl-L-homocysteine (R06477, EC 2.1.1.-)
Avermectin B2b aglycone + S-Adenosyl-L-methionine <=> Avermectin A2b aglycone + S-Adenosyl-L-homocysteine (R06478, EC 2.1.1.-)
Avermectin B1b aglycone + S-Adenosyl-L-methionine <=> Avermectin A1b aglycone + S-Adenosyl-L-homocysteine (R06479, EC 2.1.1.-)
Daidzein + S-Adenosyl-L-methionine <=> Formononetin + S-Adenosyl-L-homocysteine (R06564, EC 2.1.1.46, 2.1.1.212)
Caffeic aldehyde + S-Adenosyl-L-methionine <=> Coniferyl aldehyde + S-Adenosyl-L-homocysteine (R06574, EC 2.1.1.68)
Caffeyl alcohol + S-Adenosyl-L-methionine <=> Coniferyl alcohol + S-Adenosyl-L-homocysteine (R06575, EC 2.1.1.68)
5-Hydroxyconiferaldehyde + S-Adenosyl-L-methionine <=> Sinapoyl aldehyde + S-Adenosyl-L-homocysteine (R06576, EC 2.1.1.68)
5-Hydroxyconiferyl alcohol + S-Adenosyl-L-methionine <=> Sinapyl alcohol + S-Adenosyl-L-homocysteine (R06577, EC 2.1.1.68)
5-Hydroxyferuloyl-CoA + S-Adenosyl-L-methionine <=> Sinapoyl-CoA + S-Adenosyl-L-homocysteine (R06578, EC 2.1.1.104)
dTDP-3-amino-2,3,6-trideoxy-4-keto-D-glucose + S-Adenosyl-L-methionine <=> dTDP-3-amino-2,3,6-trideoxy-C-methyl-D-erythro-hexopyranos-4-ulose + S-Adenosyl-L-homocysteine (R06627)
Nogalonate + S-Adenosyl-L-methionine <=> Methyl nogalonate + S-Adenosyl-L-homocysteine (R06675, EC 2.1.1.-)
Aklanonate + S-Adenosyl-L-methionine <=> Methyl aklanonate + S-Adenosyl-L-homocysteine (R06680, EC 2.1.1.288)
13-Deoxycarminomycin + S-Adenosyl-L-methionine <=> 13-Deoxydaunorubicin + S-Adenosyl-L-homocysteine (R06687, EC 2.1.1.292)
